# ARHGEF1
Type: protein
Organism: Homo sapiens
Identifier: Q92888
Protein name: Rho guanine nucleotide exchange factor 1

Curated causal relations that act on it:
- GNA13 (Guanine nucleotide-binding protein subunit alpha-13) up-regulates ARHGEF1 by binding.
  Evidence (PMID 9641916; Homo sapiens): Galpha13 bound tightly top115 rhogefand stimulated its capacity to catalyze nucleotide exchange onrho.
- GNA13 (Guanine nucleotide-binding protein subunit alpha-13) up-regulates the activity of ARHGEF1 by binding.
  Evidence (PMID 14607242; Homo sapiens): It turned out that RGS domain of p115RhoGEF is specific for Gα12 and Gα13, and does not bind Gαi, Gαs and Gαq (Kozasa et al., 1998). The binding of Gα13 but not Gα12 stimulated GEF activity for Rho
- GNA13 (Guanine nucleotide-binding protein subunit alpha-13) up-regulates ARHGEF1 as a GTPase-activating protein.
  Evidence (PMID 9641915; Homo sapiens): The guanine nucleotide exchange factor (gef) for rho, p115 rhogef, has an amino-terminal region with similarity to rgs proteins. Recombinant p115 rhogef and a fusion protein containing the amino terminus of p115 had specific activity as gtpase activating proteins toward the alpha subunits of the g proteins g12 and g13, but not toward members of the gs, gi, or gq subfamilies of galpha proteins. This gef may act as an intermediary in the regulation of rho proteins by g13 and g12.
- JAK2 (Tyrosine-protein kinase JAK2) up-regulates ARHGEF1 by phosphorylation at Tyr738 (WDQEAQIyELVAQTV).
  Evidence (PMID 20098430; Homo sapiens): We found that angiotensin ii activates arhgef1 through a previously undescribed mechanism in which jak2 phosphorylates tyr738 of arhgef1
- PRKCA (Protein kinase C alpha type) up-regulates the activity of ARHGEF1 by phosphorylation at Ser240 (TKSGDKKsGRNFFRK).
  Evidence (PMID 32881857; Homo sapiens): We showed that the first and second phase of RhoA activity are dependent on p63 and Ca2+/PKC, respectively, and further identified phosphorylation of serine 240 on p115 RhoGEF by PKC to be the mechanistic link between PKC and RhoA.